Post-translational modifications (PTMs) integrate autophagy and signaling functions by directly regulating the oligomerization state of p62
Post-Translational Modification of p62: Roles and Regulations in Autophagy. Shuai Xiao, et al. Cells. 2025 Jul;14(13). PMC12249475, F6

Post-translational modifications (PTMs) integrate autophagy and signaling functions by directly regulating the oligomerization state of p62. (A) The oligomerization of p62 is dynamically regulated by multiple PTMs, including phosphorylation, ubiquitination, acetylation, and S-acylation. (B) PTMs enhance the ability of p62 to bind to ubiquitinated substrates, and simultaneously integrate selective autophagy, signaling pathways, and stress responses (such as antioxidant and antibacterial responses) by altering the oligomerization state

Candidate Homo sapiens genes, from OCR of the figure and alias matching: USP13, RNF166, TRIM21, KEAP1
